Organism: Arabidopsis thaliana
Source: AraCyc 15.0

Reaction steps:
1. 3 H2O + GTP => 2 H+ + diphosphate + 2,5-diamino-6-(5-phospho-D-ribosylamino)pyrimidin-4(3H)-one + formate (EC 3.5.4.25)
   enzyme: GTP cyclohydrolase II, encoded by AT5G59750.2; evidence: computational
   enzyme: GTP cyclohydrolase II/3,4 dihydroxy-2-butanone-4-phosphate synthase, encoded by AT5G64300.1; evidence: experimental, PMID 7642114, 10783978
2. H+ + H2O + 2,5-diamino-6-(5-phospho-D-ribosylamino)pyrimidin-4(3H)-one => 5-amino-6-(5-phospho-D-ribosylamino)uracil + ammonium (EC 3.5.4.26)
   enzyme: diaminohydroxyphosphoribosylaminopyrimidine deaminase, encoded by AT4G20960.1; evidence: experimental, PMID 15208317
3. 5-amino-6-(5-phospho-D-ribosylamino)uracil + NADPH + H+ => 5-amino-6-(5-phospho-D-ribitylamino)uracil + NADP+ (EC 1.1.1.193)
   enzyme: 5-amino-6-(5-phosphoribosylamino)uracil reductase, encoded by AT3G47390.1; evidence: author statement, computational, PMID 20580123
4. 5-amino-6-(5-phospho-D-ribitylamino)uracil + H2O => 5-amino-6-(D-ribitylamino)uracil + phosphate (EC 3.1.3.104)
   no enzyme is linked to this step in the database
5. D-ribulose 5-phosphate => H+ + formate + 1-deoxy-L-glycero-tetrulose 4-phosphate (EC 4.1.99.12)
   enzyme: 3,4-dihydroxy-2-butanone-4-phosphate synthase, encoded by AT2G22450.1; evidence: computational
   enzyme: GTP cyclohydrolase II/3,4 dihydroxy-2-butanone-4-phosphate synthase, encoded by AT5G64300.1; evidence: experimental, PMID 10783978
6. 5-amino-6-(D-ribitylamino)uracil + 1-deoxy-L-glycero-tetrulose 4-phosphate => H+ + 6,7-dimethyl-8-(1-D-ribityl)lumazine + phosphate + 2 H2O (EC 2.5.1.78)
   enzyme: 6,7-dimethyl-8-ribityllumazine synthase, encoded by AT2G44050.1; evidence: experimental, PMID 10419541, 15075400, 10595538
   follows step 4
7. H+ + 2 6,7-dimethyl-8-(1-D-ribityl)lumazine => 5-amino-6-(D-ribitylamino)uracil + riboflavin (EC 2.5.1.9)
   enzyme: riboflavin synthase, encoded by AT2G20690.1; inhibited by riboflavin (allosteric); evidence: experimental, PMID 15927885
8. riboflavin + ATP => H+ + FMN + ADP (EC 2.7.1.26)
   enzyme: riboflavin kinase/FMN hydrolase, encoded by AT4G21470.1; Km FMN 6.74 µM, ATP 2 µM, riboflavin 1.03 µM; evidence: experimental, PMID 16183635
   enzyme: riboflavin kinase, encoded by AT3G48420.1; evidence: computational
9. FMN + ATP + H+ => FAD + diphosphate (EC 2.7.7.2)
   enzyme: FAD synthetase, encoded by AT5G23330.1, AT5G08340.1, AT5G03430.1; evidence: computational

Genes (12): RIBA3, GCH, PyrD, PHS1, RIBA2, COS1, AT2G20690, FMN/FHY, AT3G48420, AT5G23330, AT5G08340, AT5G03430

The pathway described above is: flavin biosynthesis I (bacteria and plants)

Identifier: RIBOSYN2-PWY
Synonyms: riboflavin, FMN and FAD biosynthesis; vitamin B2 biosynthesis
Pathway class: Flavin Biosynthesis
Evidence: author statement, experimental
References: PMID 16010344, 7642114, 10783978, 15208317, 10419541, 10595538, 15927885, 16183635

Summary:
General background: Riboflavin (vitamin B2) is produced exclusively in microorganisms and plants and has to be taken up by humans through their diet. In addition, a large amount of riboflavin is manufactured biotechnically to satisfy the need for this vitamin in human and animal nutrition and as a food colorant [PMID 16010344]. Riboflavin is the precursor for the flavocoenzymes FMN and FAD which constitute essential cofactors in crucial life processes in all organisms such as electron transport, photosynthesis, fatty acid oxidation and vitamin metabolism [PMID 16183635].

About the pathway: The biosynthesis of riboflavin is fed by two branches and is built from one molecule of GTP and two molecules of ribulose 5-phosphate. The first committed step in the pathway is catalyzed by GTP cyclohydrolase II which is a bifunctional enzyme also expressing 3,4-dihydroxy-2-butanone 4-phosphate synthase activity. Therefore the enzyme catalyzes the first steps in both branches, i.e. the formation of the pyrimidine and of the carbohydrate from GTP and ribulose-5-phosphate, respectively [PMID 7642114] [PMID 10783978]. 

The deamination of the reaction product 2,5-diamino-6-ribosylamino-4(3H)-pyrimidinone 5'-phosphate to form 5-amino-6-ribosylamino-2,4(1H,3H)-pyrimidinedione 5'-phosphate is carried out by diaminohydroxyphosphoribosylaminopyrimidine deaminase which activity has been demonstrated in Arabidopsis thaliana [PMID 15208317]. The further metabolization to 5-amino-6-ribitylamino-2,4(1H,3H)-pyrimidinedione occurs by the consecutive action of a reductase and a phosphatase which both have not yet been identified in Arabidopsis. The condensation of that pyrimidine derivative with 3,4-dihydroxy-2-butanone-4-phosphate (from the ribulose 5-phosphate branch) to afford 6,7-dimethyl-8-ribityllumazine is carried out by 6,7-dimethyl-8-ribityllumazine (DMRL) synthase [PMID 10419541], an enzyme with a complex structure of 60 identical 16.5-kDa subunits [PMID 10595538].

The following dismutation of 6,7-dimethyl-8-ribityllumazine to form riboflavin is catalyzed by riboflavin synthase. The dismutation side-product 5-amino-6-ribitylamino-2,4(1H,3H)-pyrimidinedione is than recycled and fed back to the riboflavin biosynthetic route [PMID 15927885].

Beyond the scope of riboflavin biosynthesis the formation of the flavocoenzymes FMN and FAD is catalyzed by two phosphotransferases, i.e. riboflavin kinase and FMN adenylyltransferase, respectively. The former enzyme has been identified and characterized in Arabidopsis actually demonstrating the bifunctional nature of the enzyme as riboflavin synthase/FMN hydrolase [PMID 16183635].
